Organism: Homo sapiens

Regulation collected from pathway and interaction resources:
1. IL27 (Interleukin-27 subunit alpha) activates [this gene product] [CellTalkDB, Cellinker, EMBRACE, Fantom5, Guide2Pharma, HINT, HPRD, Ramilowski2015, SIGNOR, STRING, SignaLink3, UniProt, Wang, connectomeDB2020, iTALK; PMID 12121660, 35579417, 36930708, 14764690, 17318299, 18988627, 23331499]
2. EBI3 (Interleukin-27 subunit beta) activates [this gene product] [CellTalkDB, EMBRACE, Fantom5, Guide2Pharma, HINT, HPRD, Ramilowski2015, STRING, UniProt, Wang, connectomeDB2020, iTALK; PMID 12121660, 35579417, 36930708]
3. MAPK8 (Mitogen-activated protein kinase 8) acts on [this gene product] [HPRD, PhosphoPoint; PMID 12734330]
4. Signalling regulators without a cited paper, each inhibits [this gene product]: IL2 [Wang]
5. Binding partners, no direction known: BRICD5 [HINT, HuRI; PMID 33961781]

Intercellular roles and location: cell surface, extracellular, intracellular, plasma membrane, plasma membrane transmembrane, receptor, transmembrane, transmembrane predicted
SignaLink pathways: JAK/STAT

Target: IL27RA
Identifier: Q6UWB1
Protein name: Interleukin-27 receptor subunit alpha